pyridoxal 5'-phosphate biosynthesis II (MetaCyc pathway)

1 reaction in ModelSEED biochemistry, ordered through shared intermediates.

1. L-Glutamine + ribose-5-phosphate + Glyceraldehyde3-phosphate => 3 H2O + Phosphate + Pyridoxal phosphate + L-Glutamate + H+
  pyridoxal 5'-phosphate synthase (glutamine hydrolyzing), rxn21635; EC 4.3.3.6

Classes: Vitamin B6 Biosynthesis; Vitamin Biosynthesis; Cofactor, Prosthetic Group, Electron Carrier, and Vitamin Biosynthesis